Complex: SCF(COI1) ubiquitin ligase complex, variant CUL2-RBX1A-ASK17
Organism: Arabidopsis thaliana
Complex Portal accession: CPX-1487
Also called: Cullin-RING ubiquitin Ligase 1 complex; Cullin-Really Interesting New Gene E3 Ligase 1; Cullin-RING E3 ubiquitin ligase 1; SCF-COI1 ubiquitin-ligase complex; CRL1 complex; Cullin-RING Ligase 1 complex
Assembly: Heterotetramer

SCF(COI1) is a member of the SCF (Skp1-Cullin-F-box) E3 ubiquitin ligase family, which catalyse the last step of ubiquitination cascade, promoting transfer of ubiquitin from an E2 enzyme to form a covalent bond with a substrate lysine. It perceives jasmonate signal and degrades Jasmonate ZIM Domain (JAZ) proteins, which repress the transcription factor MYC2 (Q39204) that binds to cis-acting elements of jasmonate response genes.

Properties: CUL2 is rigid and elongated and functions as a scaffold in the complex. ASK17 binds to the N-terminal Cullin repeat region 1 of CUL2 (CR1) and acts as an adapter recruiting the F-box protein COI1 which binds jasmonate and the substrate JAZ proteins. RBX1A binds to the C-terminal cullin-homology domain of CUL2 (CH) and recruits the E2 enzyme. N-terminal tri-helical F-box motif of COI1 binds to ASK17 via its C-terminal horseshoe-shaped solenoid domain formed by 18 tandem leucine-rich repeats (LRR). The top surface of the COI1 LRR domain has three long intra-repeat loops (loop-2, loop-12 and loop-14) that are involved in hormone and polypeptide substrate binding. The short Glu200-Val220 sequence of JAZ family protein TIFY10A (Q9LMA8) functions as the JAZ1 degron. Inositol pentakisphosphate functions as a cofactor of COI1 and potentiates jasmonate perception by the complex.

Gene Ontology: jasmonic acid mediated signaling pathway (GO:0009867); response to jasmonic acid (GO:0009753); SCF ubiquitin ligase complex (GO:0019005)

Components:
- jasmonates (CHEBI:24937), 1 copy
- zinc(2+) (CHEBI:29105), 3 copies
- COI1 (Coronatine-insensitive protein 1, UniProt O04197), 1 copy
- RBX1A (RING-box protein 1a, UniProt Q940X7), 1 copy
- ASK17 (SKP1-like protein 17, UniProt Q9SL65), 1 copy
- CUL2 (Cullin-2, UniProt Q9SRZ0), 1 copy

EC: 2.3.2.27
Evidence: biological system reconstruction evidence based on inference from background scientific knowledge used in manual assertion (ECO:0005547)
References: PMID 21554755, PMID 20927106